SNORD116-10 (Homo sapiens): relations recorded in Comparative Toxicogenomics Database

SNORD116-10 is affected by benzo[a]pyrene [PMID 27901495]; bisphenol A [PMID 29275510]; valproic acid [PMID 29154799].